Compound: dTDP-6-deoxy-beta-L-talose
KEGG compound C03187
Also called: dTDP-beta-L-pneumose

[Properties]
* Formula: C16H26N2O15P2
* Exact mass: 548.0808
* Mol weight: 548.33

[Reactions]
* dTDP-6-deoxy-beta-L-talose + NADP+ <=> dTDP-4-dehydro-beta-L-rhamnose + NADPH + H+ (R02776, EC 1.1.1.134, 1.1.1.344)
* dTDP-6-deoxy-beta-L-talose + NAD+ <=> dTDP-4-dehydro-beta-L-rhamnose + NADH + H+ (R10190, EC 1.1.1.339, 1.1.1.344)
* dTDP-6-deoxy-beta-L-talose <=> dTDP-L-rhamnose (R10279, EC 5.1.3.25)

[Pathways]
* Polyketide sugar unit biosynthesis (map00523)
* O-Antigen nucleotide sugar biosynthesis (map00541)
* Metabolic pathways (map01100)
* Biosynthesis of secondary metabolites (map01110)
* Biosynthesis of nucleotide sugars (map01250)

[Modules]
* dTDP-6-deoxy-L-Tal biosynthesis, Glc-1P => dTDP-6-deoxy-L-Tal (M01022)

[Classification]
* Nucleotide sugars [br08020.html] > Monosaccharides vs nucleotides

[Cross-references]
* PubChem: 6066
* ChEBI: 68679
* NIKKAJI: J1.003.358F
